NAD+ + (R)-3-Hydroxy-butanoic acid = NADH + Acetoacetic acid ( Butanoate metabolism )

Organism: Homo sapiens
Source: INOH (Pathway Commons 12) MI0035327

Steps:

Reaction 1: Oxidation/reduction
Equation: Acetoacetic acid + NADH <=> (R)-3-Hydroxy-butanoic acid + NAD+
Location: cell
Catalysed by: BDH (BDH1)
Follows, from another pathway: Succinyl-CoA + Acetoacetic acid = Succinic acid + Acetoacetyl-CoA ( Butanoate metabolism ); (S)-3-Hydroxy-3-methyl-glutaryl-CoA = Acetyl-CoA + Acetoacetic acid ( Butanoate metabolism )

Members (1): BDH1